# DNA synthesome complex (15 subunits)

Organism: Homo sapiens

## Subunits
DNA ligase 1 (LIG1, UniProt P18858), EC 6.5.1.1. DNA ligase that seals nicks in double-stranded DNA during DNA replication, DNA recombination and DNA repair.
Proliferating cell nuclear antigen (PCNA, UniProt P12004)
DNA polymerase alpha catalytic subunit (POLA1, UniProt P09884), EC 2.7.7.7. Plays an essential role in the initiation of DNA replication. During the S phase of the cell cycle, the DNA polymerase alpha complex (composed of a catalytic subunit POLA1/p180, a regulatory subunit POLA2/p70 and two primase subunits PRIM1/p49 and PRIM2/p58) is recruited to DNA at the replicative forks via direct interactions with MCM10 and WDHD1. The primase subunit of the polymerase alpha complex initiates DNA synthesis by oligomerising short RNA primers on both leading and lagging strands. These primers are initially extended by the polymerase alpha catalytic subunit and subsequently transferred to polymerase delta and polymerase epsilon for processive synthesis on the lagging and leading strand, respectively. The reason this transfer occurs is because the polymerase alpha has limited processivity and lacks intrinsic 3' exonuclease activity for proofreading error, and therefore is not well suited for replicating long complexes.
DNA polymerase subunit alpha B (POLA2, UniProt Q14181). May play an essential role at the early stage of chromosomal DNA replication by coupling the polymerase alpha/primase complex to the cellular replication machinery
DNA polymerase delta catalytic subunit (POLD1, UniProt P28340), EC 2.7.7.7. Possesses two enzymatic activities: DNA synthesis (polymerase) and an exonucleolytic activity that degrades single stranded DNA in the 3'- to 5'-direction. Required with its accessory proteins (proliferating cell nuclear antigen (PCNA) and replication factor C (RFC) or activator 1) for leading strand synthesis. Also involved in completing Okazaki fragments initiated by the DNA polymerase alpha/primase complex.
DNA polymerase delta subunit 2 (POLD2, UniProt P49005), EC 2.7.7.7. The function of the small subunit is not yet clear.
DNA polymerase delta subunit 3 (POLD3, UniProt Q15054). Required for optimal DNA polymerase delta activity
DNA polymerase delta subunit 4 (POLD4, UniProt Q9HCU8). Required for optimal DNA polymerase delta activity. May contribute to PCNA-dependent activity of DNA polymerase delta.
DNA polymerase epsilon catalytic subunit A (POLE, UniProt Q07864), EC 2.7.7.7. Participates in DNA repair and in chromosomal DNA replication.
DNA polymerase epsilon subunit 2 (POLE2, UniProt P56282), EC 2.7.7.7. Participates in DNA repair and in chromosomal DNA replication.
DNA polymerase epsilon subunit 3 (POLE3, UniProt Q9NRF9), EC 2.7.7.7. Forms a complex with DNA polymerase epsilon subunit CHRAC1 and binds naked DNA, which is then incorporated into chromatin, aided by the nucleosome-remodeling activity of ISWI/SNF2H and ACF1.
DNA polymerase epsilon subunit 4 (POLE4, UniProt Q9NR33), EC 2.7.7.7. May play a role in allowing polymerase epsilon to carry out its replication and/or repair function.
DNA primase small subunit (PRIM1, UniProt P49642), EC 2.7.7.-. DNA primase is the polymerase that synthesizes small RNA primers for the Okazaki fragments made during discontinuous DNA replication.
DNA primase large subunit (PRIM2, UniProt P49643), EC 2.7.7.-. DNA primase is the polymerase that synthesizes small RNA primers for the Okazaki fragments made during discontinuous DNA replication.
Replication factor C subunit 1 (RFC1, UniProt P35251)